APP1 (SGD:S000005038)
GO-CAM causal activity model. Organism: Saccharomyces cerevisiae S288C.

Annotated activities:
- APP1 acts in lipid metabolic process [mutant phenotype: PMID 23071111]
- APP1 has phosphatidate phosphatase activity [direct assay: PMID 23071111]
Other statements:
- APP1 (located in actin cortical patch) [direct assay: PMID 11489916]